Pirimicarb: biotransformation pathway (enviPath, EAWAG-SOIL)

The route and rate of aerobic degradation of parent pirimicarb in the laboratory in the dark has only been determined in 3 soils, instead of the four specified. The studies were carried out at 20 C 2 C and 71-75% field moisture capacity at 1/3 bar. An anaerobic study was also performed at 20 C 2 C, as were degradation studies on major metabolites. The studies were run for up to 372 days, well in excess of the SETAC recommended maximum of 120 days. However, the applicant stated that adequate microbial activity was maintained throughout the test period. Four major metabolites (>10% AR) were identified. Of these, only R031805 was present at >10% of AR beyond 14 days in Visalia and Hyde Farm soil. R034865 and R031805 were present at >10% beyond 14 days in 18 Acres soil. Low mineralisation occurs at up to 3.0% AR at 112 days. Unextractable residues account for up to 14.9% AR (at 84 days).